Mangifera indica (Mango): A Promising Medicinal Plant for Breast Cancer Therapy and Understanding Its Potential Mechanisms of Action
Mangifera indica (Mango): A Promising Medicinal Plant for Breast Cancer Therapy and Understanding Its Potential Mechanisms of Action. Kah Min Yap, et al. Breast Cancer (Dove Med Press). 2021;13:471-503. PMC8448164, F5

Inactivation of β-catenin pathway by mangiferin.

Automatic matches of the figure's words to Homo sapiens gene names (unchecked): CTNNB1, LRP6, LRP5, APC
